# GIS2 regulon

Organism: Arabidopsis thaliana
Source: ATRM (Arabidopsis Transcriptional Regulatory Map)

Activated targets (1):
- GL1 (AT3G27920), myb domain protein 0: PMID 17704233, 20622149

Regulator gene: AT5G06650, C2H2 and C2HC zinc fingers superfamily protein
